Organism: Homo sapiens

Steps (the source gives no order; links and order are inferred where one step's product is used by another):

(1) Complex assembly
Equation: EPO R (EPOR) [plasma membrane] + EPO [extracellular region] => EPO/EPO R
Where:
  EPO/EPO R = complex of EPO, EPO R (EPOR)
Leads to: step 2

(2) Complex assembly
Equation: EPO R (EPOR) [plasma membrane] + EPO/EPO R => EPO/EPO R/EPO R
Where:
  EPO/EPO R/EPO R = complex of EPO, 2 EPO R (EPOR)
Leads to: step 10, step 7, step 9, step 3, step 11

(3)
Equation: STAT5 => STAT5 {active}
Catalyst: EPO/EPO R/EPO R
Where:
  STAT5 = any of Stat5a, Stat5b
  STAT5 {active} = any of Stat5a, Stat5b
Leads to: step 4

(4) Complex assembly
Equation: 2 STAT5 {active} => STAT5/STAT5 {active, form 1} [cytoplasm]
Where:
  STAT5/STAT5 {active, form 1} = complex of 2 STAT5 {active}
Leads to: step 5

(5) Transport
Equation: STAT5/STAT5 {active, form 1} [cytoplasm] => STAT5/STAT5 {active, form 1} [nucleus]
Leads to: step 6

(6) Gene expression
Activators (+): STAT5/STAT5 {active, form 1} [nucleus]

(7)
Equation: SHC/GRB2/SOS-1 => SHC/GRB2/SOS-1 {active}
Catalyst: EPO/EPO R/EPO R
Where:
  SHC/GRB2/SOS-1 = complex of GRB2, SHC (SHC1), Sos1
  SHC/GRB2/SOS-1 {active} = complex of GRB2, SHC (SHC1), Sos1
Leads to: step 8

(8)
Equation: RAS (HRAS) + guanosine 5`-triphosphate => RAS (HRAS) {active} + nucleoside diphosphate
Catalyst: SHC/GRB2/SOS-1 {active}

(9)
Equation: SHP-1 (PTPN6) => SHP-1 (PTPN6) {active}
Catalyst: EPO/EPO R/EPO R
Leads to: step 10

(10)
Equation: JAK2 => JAK2 {active}
Catalyst: EPO/EPO R/EPO R
Inhibitors (-): SHP-1 (PTPN6) {active}

(11)
Equation: PLC-gamma (PLCG1) => PLC-gamma (PLCG1) {active}
Catalyst: EPO/EPO R/EPO R

Genes (11): EPO, EPOR, GRB2, HRAS, JAK2, PLCG1, PTPN6, SHC1, SOS1, STAT5A, STAT5B

Pathway: epo signaling pathway
BioCarta (as imported by the Pathway Interaction Database) epopathway2